Reaction: 2-octadecanoyl-sn-glycerol 3-phosphate (MNXM1370227) + H2O (WATER) = octadecanoate (MNXM236) + sn-glycerol 3-phosphate (MNXM66)
Not balanced or not checked.
Compounds:
- 2-octadecanoyl-sn-glycerol 3-phosphate (MNXM1370227; biggM:2odecg3p)
- H2O (WATER; mnx:WATER), H2O, charge 0, SMILES [H]O[H]
- octadecanoate (MNXM236; chebi:25629), C18H35O2, charge -1, SMILES CCCCCCCCCCCCCCCCCC(=O)[O-]
- sn-glycerol 3-phosphate (MNXM66; chebi:57597), C3H7O6P, charge -2, SMILES O=P([O-])([O-])OC[C@H](O)CO

The same reaction in each source database:
- BiGG: Glycerol 3-phosphate + 2 H+ + Octadecanoate (n-C18:0) = 2-octadecanoyl-sn-glycerol 3-phosphate + H2O H2O

Names: Lysophospholipase L2 (2-acylglycerophosphotidate, n-C18:0); lysophospholipase
EC numbers: 3.1.1.5 (lysophospholipase)
Source identifiers: BiGG LPLIPAL2A180
MetaNetX MNXR195492
